RAB39A and RAB2A-induced HOPS-mediated autophagosome-lysosome fusion (Human)
Organism: Homo sapiens
Type: Gene Ontology causal activity model

Activities in causal order:
1. guanyl-nucleotide exchange factor activity, enabled by C9orf72 [direct assay: PMID 37821429]
   input: RAB39A [PMID 37821429]; GTP(4-) [PMID 37821429]
   occurs in: cytosol [PMID 37821429]
   part of: regulation of GTPase activity (part of autophagosome-lysosome fusion) [PMID 37821429]
   directly positively regulates (+) step 2 (RAB39A G protein activity)
2. G protein activity, enabled by RAB39A [direct assay: PMID 37821429]
   input: VPS41 [PMID 37821429]
   occurs in: lysosomal membrane [PMID 37821429]
   part of: autophagosome-lysosome fusion [PMID 37821429]
   directly positively regulates (+) step 4 (HOPS complex molecular adaptor activity)
3. G protein activity, enabled by RAB2A [direct assay: PMID 37821429]
   input: VPS39 [PMID 37821429]
   occurs in: autophagosome membrane [GO_REF:0000024]
   part of: autophagosome-lysosome fusion [PMID 37821429]
   directly positively regulates (+) step 4 (HOPS complex molecular adaptor activity)
4. molecular adaptor activity, enabled by HOPS complex (made of VPS11, VPS16, VPS18, VPS33A, VPS39, VPS41) [direct assay: PMID 37821429]
   input: STX17 [PMID 37821429]
   occurs in: lysosomal membrane [PMID 37821429]
   part of: autophagosome-lysosome fusion [PMID 37821429]
   directly positively regulates (+) step 5 (STX17 SNAP receptor activity)
5. SNAP receptor activity, enabled by STX17 [direct assay: PMID 23217709]
   input: SNAP29 [PMID 37821429]; VAMP8 [PMID 37821429]
   occurs in: autophagosome membrane (part of autolysosome membrane) [PMID 23217709]
   part of: autophagosome-lysosome fusion [PMID 37821429]
   directly positively regulates (+) autophagosome-lysosome fusion [direct assay: PMID 23217709]
Other statements:
- HOPS complex (made of VPS11, VPS16, VPS18, VPS33A, VPS39, VPS41) [direct assay: PMID 24554770]

Gene products: C9orf72, RAB2A, RAB39A, SNAP29, STX17, VAMP8, VPS11, VPS16, VPS18, VPS33A, VPS39, VPS41